MNXR116184: Nicotine dehydrogenase

Reaction: (R)-6-hydroxynicotine + a reduced two electron carrier = Acceptor + (R)-nicotine + H2O
Not balanced or not checked.
Compounds:
- (R)-6-hydroxynicotine (MNXM2303; chebi:58413), C10H15N2O, charge 1, SMILES C[NH+]1CCC[C@@H]1C1=CN=C(O)C=C1
- a reduced two electron carrier (MNXM36; metacycM:Donor-H2), H4*, charge 0, SMILES [H][*]([H])([H])[H]
- Acceptor (MNXM8975; keggC:C00028)
- (R)-nicotine (MNXM9500; chebi:79008), C10H15N2, charge 1, SMILES C[NH+]1CCC[C@@H]1C1=CN=CC=C1
- H2O (WATER; mnx:WATER), H2O, charge 0, SMILES [H]O[H]
EC numbers: 1.5.99.4 (nicotine 6-hydroxylase)

The same reaction in each source database:
- MetaCyc R161-RXN (Nicotine dehydrogenase): (R)-nicotine + H2O + an oxidized electron carrier => (R)-6-hydroxynicotine + a reduced two electron carrier
- ModelSEED rxn20669 (Nicotine dehydrogenase; R161-RXN.c): H2O + (R)-Nicotine + Acceptor = (R)-6-Hydroxynicotine + Donor-H2
